Pathway figure: Mechanisms involved in the regulation of glycometabolism in T2DM by RC
Paper: Rhizoma coptidis as a Potential Treatment Agent for Type 2 Diabetes Mellitus and the Underlying Mechanisms: A Review. Qian Ran, et al. Front Pharmacol. 2019;10:805. PMC6661542, Figure 2
Possible Homo sapiens genes, matched automatically to the figure's text: GIP, UCP2, INSR, INS, IRS1, MIR122, RBP4

Caption: Mechanisms involved in the regulation of glycometabolism in T2DM by RC. ↓ indicates inhibition/reduction, while ↑ indicates increase/promotion. The up or down direction of arrows reflects the promotion or suppression of the first signal in the signaling pathway.
